N-Nitrosodiphenylamine
KEGG compound C14742

Properties
Formula: C12H10N2O
Exact mass: 198.0793
Mol weight: 198.22

Cross-references
CAS: 86-30-6
PubChem: 17395740
NIKKAJI: J3.893H
